Pathway: fatty acid biosynthesis
Organism: Citrifermentans bemidjiense (strain ATCC BAA-1014 / DSM 16622 / JCM 12645 / Bem) (Geobacter bemidjiensis)

Class: Lipid metabolism

Member: Acyl carrier protein, gene acpP (Gbem_3105), UniProt B5E8U3
  Location: Cytoplasm
  Function: Carrier of the growing fatty acid chain in fatty acid biosynthesis.
  Evidence for the pathway: by sequence model
